# progesterone,[reduced NADPH---hemoprotein reductase]:oxygen oxidoreductase (11alpha-hydroxylating)
KEGG reaction R02214

## Equation
Progesterone + [Reduced NADPH---hemoprotein reductase] + Oxygen <=> 11alpha-Hydroxyprogesterone + [Oxidized NADPH---hemoprotein reductase] + H2O

## Compounds
- H2O (C00001, H2O)
- Oxygen (C00007, O2)
- Acceptor (C00028)
- Reduced acceptor (C00030)
- Progesterone (C00410, C21H30O2)
- 11alpha-Hydroxyprogesterone (C03747, C21H30O3)

## Substrate-product pairs
- Progesterone / 11alpha-Hydroxyprogesterone (RC00661)

## Enzymes
- 1.14.99.15 4-methoxybenzoate monooxygenase (O-demethylating) (EC 1.14.14.197)

## Cross-references
- RHEA: 18208
